Reaction: H2O2 + 2,5-Dihydroxybenzoate <-> H2O + O2 + Gentisate aldehyde (SABIO-RK)
Pathways: Metabolic pathways; Microbial metabolism in diverse environments; Tyrosine metabolism
KEGG Reaction: R02657